Reactions and enzymes of one metabolic pathway
-  (EC 1.14.13): zeaxanthin + dioxygen + NADH + H+ = caloxanthin + H2O + NAD+
   note: The enzyme catalyzes two successive reactions. The overall reaction is  |FRAME: RXN-14018|; natural substrates
   ids: MetaCyc RXN-14016
- no enzyme assigned: caloxanthin + dioxygen + NADH + H+ = nostoxanthin + H2O + NAD+
   note: The enzyme catalyzes two successive reactions. The overall reaction is  |FRAME:RXN-14018|; natural substrates
   ids: MetaCyc RXN-14017
Gene names in square brackets are Swiss-Prot proteins with that EC number.

Pathway: nostoxanthin biosynthesis (MetaCyc pathway; reactions matched in BKMS-react)